Relations of Homo sapiens EMP3 in Comparative Toxicogenomics Database, through Pathway Commons
Pathway Commons computed the links between genes from records about chemicals. Many just mean that two genes share a chemical or a treatment in the cited papers.

EMP3 has its expression controlled by PPARA [PMID 19710929].
EMP3 is affected by 17beta-estradiol [PMID 31614463]; 2,3,7,8-tetrachlorodibenzodioxine [PMID 17337447, 20106945, 21570461, 21632981, 22298810]; 5-aza-2'-deoxycytidine [PMID 23300844]; 7,12-dimethyltetraphene [PMID 21527772]; Aroclor 1254 [PMID 16934159]; Arsenic Trioxide [PMID 20458559]; L-ascorbic acid [PMID 17639512]; N(alpha)-methyl-L-tryptophan [PMID 31054353]; N-methyl-4-phenylpyridinium [PMID 24810058]; Salinomycin [PMID 19682730]; Selenium [PMID 19244175]; Vitamin E [PMID 19244175]; actinomycin D [PMID 21527772]; aflatoxin B1 [PMID 20106945, 21527772, 27153756]; all-trans-retinoic acid [PMID 16054129]; aristolochic acid A [PMID 33212167]; atrazine [PMID 22378314]; avobenzone [PMID 31016361]; azathioprine [PMID 22623647]; benzo[a]pyrene [PMID 21632981, 21871943, 22228805, 27901495, 32234424]; beta-naphthoflavone [PMID 19737606]; bis(2-ethylhexyl) phthalate [PMID 31163220]; bisphenol A [PMID 29275510, 30816183, 32528016, 34947998]; calcitriol [PMID 26485663]; chloropicrin [PMID 26352163].
EMP3 is affected by cisplatin [PMID 21151649, 21278888, 23300844, 27594783]; copper(II) sulfate [PMID 19549813]; cyclophosphamide [PMID 21527772]; cyclosporin A [PMID 20106945, 21632981, 25562108, 27989131]; dicrotophos [PMID 28302478]; doxorubicin [PMID 29803840]; etoposide [PMID 21527772]; fluvastatin [PMID 16996129]; hydralazine [PMID 17183730]; iron dichloride [PMID 35984750]; ivermectin [PMID 32959892]; methyl methanesulfonate [PMID 21527772, 23649840]; nickel atom [PMID 25583101]; paclitaxel [PMID 19682730]; pirinixic acid [PMID 19710929]; quercetin [PMID 17639512, 21632981]; quinolin-8-ol [PMID 21632981]; silicon dioxide [PMID 25895662]; sulforaphane [PMID 31838189]; sunitinib [PMID 31533062]; tunicamycin [PMID 29453283]; valproic acid [PMID 17183730, 23179753, 24383497, 29154799]; zoledronic acid [PMID 16996129, 20977926].